PKP2: pathway-derived functional interactions
Reactome functional interaction network. Organism: Homo sapiens.

PKP2 is functionally linked, without direction, to [same complex, shared input] FLG, PERP.
PKP2 is functionally linked, without direction, to [same complex] DSC1, DSC2, DSC3, DSG1, DSG2, DSG3, DSG4, DSP, JUP.